RHEA:17689: glycochenodeoxycholate sulfotransferase

Enzyme classification: EC 2.8.2.34, glycochenodeoxycholate sulfotransferase
Equation: glycochenodeoxycholate + 3'-phosphoadenylyl sulfate = glycochenodeoxycholate 7-sulfate + adenosine 3',5'-bisphosphate + H(+)
Participants:
- glycochenodeoxycholate: CHEBI:36252; formula C26H42NO5, charge -1; SMILES C[C@H](CCC(=O)NCC(=O)[O-])[C@H]1CC[C@H]2[C@@H]3[C@H](O)C[C@@H]4C[C@H](O)CC[C@]4(C)[C@H]3CC[C@]12C
- 3'-phosphoadenylyl sulfate [3'-phosphonato-5'-adenylyl sulfate(4−)]: CHEBI:58339; formula C10H11N5O13P2S, charge -4; SMILES Nc1ncnc2c1ncn2[C@@H]1O[C@H](COP(=O)([O-])OS(=O)(=O)[O-])[C@@H](OP(=O)([O-])[O-])[C@H]1O
- glycochenodeoxycholate 7-sulfate [glycochenodeoxycholate 7-sulfate(2−)]: CHEBI:58877; formula C26H41NO8S, charge -2; SMILES C[C@H](CCC(=O)NCC(=O)[O-])[C@H]1CC[C@H]2[C@@H]3[C@H](OS(=O)(=O)[O-])C[C@@H]4C[C@H](O)CC[C@]4(C)[C@H]3CC[C@]12C
- adenosine 3',5'-bisphosphate [adenosine 3',5'-bismonophosphate(4−)]: CHEBI:58343; formula C10H11N5O10P2, charge -4; SMILES Nc1ncnc2c1ncn2[C@@H]1O[C@H](COP(=O)([O-])[O-])[C@@H](OP(=O)([O-])[O-])[C@H]1O
- H(+) [hydron]: CHEBI:15378; formula H, charge 1; SMILES [H+]
Reaction SMILES (left to right): [H][C@@]12C[C@H](O)CC[C@]1(C)[C@@]1([H])CC[C@@]3(C)[C@@]([H])(CC[C@]3([H])[C@H](C)CCC(=O)NCC(=O)[O-])[C@]1([H])[C@H](O)C2.NC1=NC=NC2=C1N=CN2[C@@H]1O[C@H](COP(=O)([O-])OS(=O)(=O)[O-])[C@@H](OP(=O)([O-])[O-])[C@H]1O>>[H][C@@]12C[C@H](O)CC[C@]1(C)[C@@]1([H])CC[C@@]3(C)[C@@]([H])(CC[C@]3([H])[C@H](C)CCC(=O)NCC(=O)[O-])[C@]1([H])[C@H](OS(=O)(=O)[O-])C2.NC1=NC=NC2=C1N=CN2[C@@H]1O[C@H](COP(=O)([O-])[O-])[C@@H](OP(=O)([O-])[O-])[C@H]1O.[H+]
Status: approved, chemically balanced.
Gene Ontology function: GO:0033876 glycochenodeoxycholate sulfotransferase activity
Cross-references: MetaCyc 2.8.2.34-RXN; KEGG R07289

Enzymes curated in Swiss-Prot (1 proteins, 1 organisms):
- Mus musculus (Mouse): Sult2a8, Sulfotransferase 2A8 (Q8BGL3; physiological direction left-to-right; experimental; PMID:28442498)

Literature: PMID:533830, PMID:12543708, PMID:28442498
